levDEFG-sacC
Bacillus subtilis 168, DBTBS 4.1

Genes; Synonyms; Direction; Genome position; function, COG ID and conserved groups, where given
levD; sacL; -; 2762395..2762835; COG2893G
levE; sacL; -; 2761907..2762395; COG3444G
levF; sacL; -; 2761081..2761890; COG3715G
levG; sacL; -; 2760233..2761060; COG3716G
sacC; sacL; -; 2758043..2760076; COG1621G
Operon evidence: 5' primer extension mapping of the sacC gene
Reference: Martin I, et al. (1989), Martin I, et al. (1987)
Comments:
Binding factor
Regulation; Location; Absolute position; Binding seq.(cis-element); Experimental evidence
CcpA; Negative; -50:-36; 2762900..2762914; TGAAAACGCTTAACA
Martin-Verstraete I, et al. (1995): SDM DB
LevR; Positive; -148:-106; 2762968..2763010; TATGAACCTGTATTAAATGGAACACCATTTTAATACAGGTTTA
Debarbouille M, et al. (1991): DB RG Martin-Verstraete I, et al. (1994): DP DB GS FT
LevR; Positive; -92:-69; 2762931..2762954; AAGTGTTTCAACAACAAATTGCTA
Debarbouille M, et al. (1991): DB RG Martin-Verstraete I, et al. (1994): DP SDM GS FT
SigL; Promoter; -35:+5; 2762858..2762897; ACTGTGTTGGCACGATCCTTGCATTATATATGGATGTACA
Martin I, et al. (1989): PE Debarbouille M, et al. (1991): DB RG
Terminator sequence; Absolute position; Position from stop codon; Free energy [kcal/mol]
Downstream of
AAAAAGGCACAGACCCGAACAGTCTGTGCCTTCTTGTTATTTTAA >>>>>>>>> <<<<<<<<<
sacC
